Methylglyoxal degradation in Trichormus variabilis (strain ATCC 29413 / PCC 7937) (Anabaena variabilis)

Class: Secondary metabolite metabolism

Sub-pathway: (R)-lactate from methylglyoxal
Step 2 of 2: Hydroxyacylglutathione hydrolase, gene gloB (Ava_0328), UniProt Q3MGD2, EC 3.1.2.6
  an S-(2-hydroxyacyl)glutathione + H2O = a 2-hydroxy carboxylate + glutathione + H(+) [RHEA:21864]
  Cofactors: Zn(2+)
  Evidence for the pathway: by sequence model
